3'-AMP(in) + ADP(out) + H(+)(out) = 3'-AMP(out) + ADP(in) + H(+)(in)
Rhea reaction RHEA:73679

Left side:
- 3'-AMP [3'-AMP(2−)] (inside): CHEBI:60880; formula C10H12N5O7P, charge -2; SMILES Nc1ncnc2c1ncn2[C@@H]1O[C@H](CO)[C@@H](OP(=O)([O-])[O-])[C@H]1O
- ADP [ADP(3−)] (outside): CHEBI:456216; formula C10H12N5O10P2, charge -3; SMILES Nc1ncnc2c1ncn2[C@@H]1O[C@H](COP(=O)([O-])OP(=O)([O-])[O-])[C@@H](O)[C@H]1O
- H(+) [hydron] (outside): CHEBI:15378; formula H, charge 1; SMILES [H+]
Right side:
- 3'-AMP [3'-AMP(2−)] (outside): CHEBI:60880; formula C10H12N5O7P, charge -2; SMILES Nc1ncnc2c1ncn2[C@@H]1O[C@H](CO)[C@@H](OP(=O)([O-])[O-])[C@H]1O
- ADP [ADP(3−)] (inside): CHEBI:456216; formula C10H12N5O10P2, charge -3; SMILES Nc1ncnc2c1ncn2[C@@H]1O[C@H](COP(=O)([O-])OP(=O)([O-])[O-])[C@@H](O)[C@H]1O
- H(+) [hydron] (inside): CHEBI:15378; formula H, charge 1; SMILES [H+]
Reaction SMILES (left to right): NC1=C2N=CN([C@@H]3O[C@H](CO)[C@@H](OP(=O)([O-])[O-])[C@H]3O)C2=NC=N1.NC1=NC=NC2=C1N=CN2[C@@H]1O[C@H](COP(=O)([O-])OP(=O)([O-])[O-])[C@@H](O)[C@H]1O.[H+]>>NC1=C2N=CN([C@@H]3O[C@H](CO)[C@@H](OP(=O)([O-])[O-])[C@H]3O)C2=NC=N1.NC1=NC=NC2=C1N=CN2[C@@H]1O[C@H](COP(=O)([O-])OP(=O)([O-])[O-])[C@@H](O)[C@H]1O.[H+]
Status: approved, transport across a membrane, chemically balanced.

Enzymes curated in Swiss-Prot (10 proteins, 7 organisms):
- Homo sapiens (Human): SLC25A24, Mitochondrial adenyl nucleotide antiporter SLC25A24 (Q6NUK1; experimental; PMID:15123600); SLC25A23, Mitochondrial adenyl nucleotide antiporter SLC25A23 (Q9BV35; experimental; PMID:15123600)
- Bos taurus (Bovine): SLC25A24, Mitochondrial adenyl nucleotide antiporter SLC25A24 (A5PJZ1; by similarity)
- Danio rerio (Zebrafish) (Brachydanio rerio): slc25a24, Mitochondrial adenyl nucleotide antiporter SLC25A24 (Q66L49; by similarity)
- Mus musculus (Mouse): Slc25a23, Mitochondrial adenyl nucleotide antiporter SLC25A23 (Q6GQS1; by similarity); Slc25a24, Mitochondrial adenyl nucleotide antiporter SLC25A24 (Q8BMD8; by similarity)
- Oryctolagus cuniculus (Rabbit): SLC25A24, Mitochondrial adenyl nucleotide antiporter SLC25A24 (O18757; by similarity)
- Xenopus laevis (African clawed frog): slc25a24-b, Mitochondrial adenyl nucleotide antiporter SLC25A24-B (Q7T0U6; by similarity); slc25a24-a, Mitochondrial adenyl nucleotide antiporter SLC25A24-A (Q7ZY36; by similarity)
- Xenopus tropicalis (Western clawed frog) (Silurana tropicalis): slc25a24, Mitochondrial adenyl nucleotide antiporter SLC25A24 (Q5XHA0; by similarity)

Literature: PMID:15123600
